Pathway figure: Two-step model for OR-instructed axonal projection of OSNs
Paper: Neural map formation in the mouse olfactory system. Haruki Takeuchi, et al. Cell Mol Life Sci. 2014;71(16):3049-3057. PMC4111858, Fig. 5
Candidate Homo sapiens genes, from OCR of the figure and alias matching: PLXNA1, NRP1, KIRREL3, KIRREL2

Caption: A two-step model for OR-instructed axonal projection of OSNs. OR-instructed A–P targeting and glomerular segregation are differentially regulated by distinct OR-derived cAMP signals. a A–P targeting is regulated by agonist-independent OR activity using a non-canonical signaling pathway. In immature OSNs, each OR generates a unique level of cAMP by agonist-independent baseline activity via Gs and ACIII. The level of cAMP signals is converted to transcription level of A–P targeting molecules, e.g., Nrp1 and PlxnA1, through the cAMP-activated PKA pathway, phosphorylating the transcription factor CREB. b Glomerular segregation is regulated by stimulus-driven neuronal activity using a canonical signal transduction pathway. In mature OSNs, different ORs generate different levels of neuronal activity using extrinsic stimuli, which ultimately determine the transcription levels of glomerular segregation molecules, e.g., Kirrel2 and Kirrel3. OR odorant receptor, AC adenylyl cyclase, PKA protein kinase A, CREB cAMP responsive element binding protein, PDE phosphodiesterase
